succinate--CoA ligase (ADP-forming)
Rhea reaction RHEA:17661 (part 2 of 3)

- Cutibacterium acnes (strain DSM 16379 / KPA171202) (Propionibacterium acnes): sucC, Succinate--CoA ligase [ADP-forming] subunit beta (Q6A6Y0; physiological direction right-to-left; by sequence model)
- Dechloromonas aromatica (strain RCB): sucC, Succinate--CoA ligase [ADP-forming] subunit beta (Q47AN8; physiological direction right-to-left; by sequence model)
- Deinococcus deserti (strain DSM 17065 / CIP 109153 / LMG 22923 / VCD115): sucC, Succinate--CoA ligase [ADP-forming] subunit beta (C1CV60; physiological direction right-to-left; by sequence model)
- Deinococcus geothermalis (strain DSM 11300 / CIP 105573 / AG-3a): sucC, Succinate--CoA ligase [ADP-forming] subunit beta (Q1IZE7; physiological direction right-to-left; by sequence model)
- Deinococcus radiodurans (strain ATCC 13939 / DSM 20539 / JCM 16871 / CCUG 27074 / LMG 4051 / NBRC 15346 / NCIMB 9279 / VKM B-1422 / R1): sucC, Succinate--CoA ligase [ADP-forming] subunit beta (Q9RUY3; physiological direction right-to-left; by sequence model)
- Delftia acidovorans (strain DSM 14801 / SPH-1): sucC, Succinate--CoA ligase [ADP-forming] subunit beta (A9BQA5; physiological direction right-to-left; by sequence model)
- Desulfatibacillum aliphaticivorans: sucC, Succinate--CoA ligase [ADP-forming] subunit beta (B8FLW6; physiological direction right-to-left; by sequence model)
- Desulforapulum autotrophicum (strain ATCC 43914 / DSM 3382 / VKM B-1955 / HRM2) (Desulfobacterium autotrophicum): sucC, Succinate--CoA ligase [ADP-forming] subunit beta (C0QLM0; physiological direction right-to-left; by sequence model)
- Desulfosudis oleivorans (strain DSM 6200 / JCM 39069 / Hxd3) (Desulfococcus oleovorans): sucC, Succinate--CoA ligase [ADP-forming] subunit beta (A8ZRW7; physiological direction right-to-left; by sequence model)
- Desulfotalea psychrophila (strain LSv54 / DSM 12343): sucC, Succinate--CoA ligase [ADP-forming] subunit beta (Q6ARL2; physiological direction right-to-left; by sequence model)
- Desulfurococcus amylolyticus (strain DSM 18924 / JCM 16383 / VKM B-2413 / 1221n) (Desulfurococcus kamchatkensis): sucC, Succinate--CoA ligase [ADP-forming] subunit beta (B8D5I6; physiological direction right-to-left; by sequence model)
- Dichelobacter nodosus (strain VCS1703A): sucC, Succinate--CoA ligase [ADP-forming] subunit beta (A5EX54; physiological direction right-to-left; by sequence model)
- Dictyostelium discoideum (Social amoeba): scsA, Succinate--CoA ligase [ADP/GDP-forming] subunit alpha, mitochondrial (P36967; by sequence model); scsC, Succinate--CoA ligase [ADP-forming] subunit beta, mitochondrial (Q55AI5; by sequence model)
- Drosophila melanogaster (Fruit fly): Scsalpha1, Succinate--CoA ligase [ADP/GDP-forming] subunit alpha, mitochondrial (Q94522; by sequence model)
- Ectopseudomonas mendocina (strain ymp) (Pseudomonas mendocina): sucC, Succinate--CoA ligase [ADP-forming] subunit beta (A4XV90; physiological direction right-to-left; by sequence model)
- Edwardsiella ictaluri (strain 93-146): sucC, Succinate--CoA ligase [ADP-forming] subunit beta (C5BEM7; physiological direction right-to-left; by sequence model)
- Ehrlichia canis (strain Jake): sucC, Succinate--CoA ligase [ADP-forming] subunit beta (Q3YSV6; physiological direction right-to-left; by sequence model)
- Ehrlichia chaffeensis (strain ATCC CRL-10679 / Arkansas): sucC, Succinate--CoA ligase [ADP-forming] subunit beta (Q2GFL7; physiological direction right-to-left; by sequence model)
- Ehrlichia ruminantium (strain Gardel): sucC, Succinate--CoA ligase [ADP-forming] subunit beta (Q5FH54; physiological direction right-to-left; by sequence model)
- Ehrlichia ruminantium (strain Welgevonden): sucC, Succinate--CoA ligase [ADP-forming] subunit beta (Q5HC25; physiological direction right-to-left; by sequence model)
- Ehrlichia sennetsu (strain ATCC VR-367 / Miyayama) (Neorickettsia sennetsu): sucC, Succinate--CoA ligase [ADP-forming] subunit beta (Q2GEF1; physiological direction right-to-left; by sequence model)
- Enterobacter sp. (strain 638): sucC, Succinate--CoA ligase [ADP-forming] subunit beta (A4W879; physiological direction right-to-left; by sequence model)
- Erwinia tasmaniensis (strain DSM 17950 / CFBP 7177 / CIP 109463 / NCPPB 4357 / Et1/99): sucC, Succinate--CoA ligase [ADP-forming] subunit beta (B2VBR6; physiological direction right-to-left; by sequence model)
- Erythrobacter litoralis (strain HTCC2594): sucC, Succinate--CoA ligase [ADP-forming] subunit beta (Q2N695; physiological direction right-to-left; by sequence model)
- Escherichia coli (strain 55989 / EAEC): sucC, Succinate--CoA ligase [ADP-forming] subunit beta (B7LAD4; physiological direction right-to-left; by sequence model)
- Escherichia coli (strain ATCC 8739 / DSM 1576 / NBRC 3972 / NCIMB 8545 / WDCM 00012 / Crooks): sucC, Succinate--CoA ligase [ADP-forming] subunit beta (B1IY02; physiological direction right-to-left; by sequence model)
- Escherichia coli (strain K12 / DH10B): sucC, Succinate--CoA ligase [ADP-forming] subunit beta (B1X6Q8; physiological direction right-to-left; by sequence model)
- Escherichia coli (strain K12 / MC4100 / BW2952): sucC, Succinate--CoA ligase [ADP-forming] subunit beta (C4ZWK2; physiological direction right-to-left; by sequence model)
- Escherichia coli (strain SE11): sucC, Succinate--CoA ligase [ADP-forming] subunit beta (B6I7Z9; physiological direction right-to-left; by sequence model)
- Escherichia coli (strain SMS-3-5 / SECEC): sucC, Succinate--CoA ligase [ADP-forming] subunit beta (B1LLG1; physiological direction right-to-left; by sequence model)
- Escherichia coli O139:H28 (strain E24377A / ETEC): sucC, Succinate--CoA ligase [ADP-forming] subunit beta (A7ZJA8; physiological direction right-to-left; by sequence model)
- Escherichia coli O157:H7: sucC, Succinate--CoA ligase [ADP-forming] subunit beta (P0A838; physiological direction right-to-left; by sequence model); sucD, Succinate--CoA ligase [ADP-forming] subunit alpha (P0AGF1; physiological direction right-to-left; by sequence model)
- Escherichia coli O157:H7 (strain EC4115 / EHEC): sucC, Succinate--CoA ligase [ADP-forming] subunit beta (B5YQR7; physiological direction right-to-left; by sequence model)
- Escherichia coli O17:K52:H18 (strain UMN026 / ExPEC): sucC, Succinate--CoA ligase [ADP-forming] subunit beta (B7N9W6; physiological direction right-to-left; by sequence model)
- Escherichia coli O6:H1 (strain CFT073 / ATCC 700928 / UPEC): sucC, Succinate--CoA ligase [ADP-forming] subunit beta (P0A837; physiological direction right-to-left; by sequence model); sucD, Succinate--CoA ligase [ADP-forming] subunit alpha (P0AGF0; physiological direction right-to-left; by sequence model)
- Escherichia coli O7:K1 (strain IAI39 / ExPEC): sucC, Succinate--CoA ligase [ADP-forming] subunit beta (B7NMS9; physiological direction right-to-left; by sequence model)
- Escherichia coli O8 (strain IAI1): sucC, Succinate--CoA ligase [ADP-forming] subunit beta (B7M5P1; physiological direction right-to-left; by sequence model)
- Escherichia coli O9:H4 (strain HS): sucC, Succinate--CoA ligase [ADP-forming] subunit beta (A7ZXY8; physiological direction right-to-left; by sequence model)
- Exiguobacterium artemiae (strain DSM 17290 / CCUG 55495 / CIP 109462 / JCM 13490 / 255-15) (Exiguobacterium sibiricum): sucC, Succinate--CoA ligase [ADP-forming] subunit beta (B1YIL7; physiological direction right-to-left; by sequence model)
- Exiguobacterium sp. (strain ATCC BAA-1283 / AT1b): sucC, Succinate--CoA ligase [ADP-forming] subunit beta (C4L610; physiological direction right-to-left; by sequence model)
- Flavobacterium johnsoniae (strain ATCC 17061 / DSM 2064 / JCM 8514 / BCRC 14874 / CCUG 350202 / NBRC 14942 / NCIMB 11054 / UW101) (Cytophaga johnsonae): sucC, Succinate--CoA ligase [ADP-forming] subunit beta (A5FHX8; physiological direction right-to-left; by sequence model)
- Flavobacterium psychrophilum (strain ATCC 49511 / DSM 21280 / CIP 103535 / JIP02/86): sucC, Succinate--CoA ligase [ADP-forming] subunit beta (A6GY30; physiological direction right-to-left; by sequence model)
- Francisella philomiragia subsp. philomiragia (strain ATCC 25017 / CCUG 19701 / FSC 153 / O#319-036): sucC, Succinate--CoA ligase [ADP-forming] subunit beta (B0TZ23; physiological direction right-to-left; by sequence model)
- Francisella tularensis subsp. holarctica (strain FTNF002-00 / FTA): sucC, Succinate--CoA ligase [ADP-forming] subunit beta (A7NDR1; physiological direction right-to-left; by sequence model)
- Francisella tularensis subsp. holarctica (strain LVS): sucC, Succinate--CoA ligase [ADP-forming] subunit beta (Q2A253; physiological direction right-to-left; by sequence model)
- Francisella tularensis subsp. holarctica (strain OSU18): sucC, Succinate--CoA ligase [ADP-forming] subunit beta (Q0BKS4; physiological direction right-to-left; by sequence model)
- Francisella tularensis subsp. mediasiatica (strain FSC147): sucC, Succinate--CoA ligase [ADP-forming] subunit beta (B2SDM1; physiological direction right-to-left; by sequence model)
- Francisella tularensis subsp. novicida (strain ATCC 15482 / CCUG 33449 / U112): sucC, Succinate--CoA ligase [ADP-forming] subunit beta (A0Q5H4; physiological direction right-to-left; by sequence model)
- Francisella tularensis subsp. tularensis (strain FSC 198): sucC, Succinate--CoA ligase [ADP-forming] subunit beta (Q14IV5; physiological direction right-to-left; by sequence model)
- Francisella tularensis subsp. tularensis (strain SCHU S4 / Schu 4): sucC, Succinate--CoA ligase [ADP-forming] subunit beta (Q5NHF3; physiological direction right-to-left; by sequence model)
- Francisella tularensis subsp. tularensis (strain WY96-3418): sucC, Succinate--CoA ligase [ADP-forming] subunit beta (A4IZC2; physiological direction right-to-left; by sequence model)
- Frankia casuarinae (strain DSM 45818 / CECT 9043 / HFP020203 / CcI3): sucC, Succinate--CoA ligase [ADP-forming] subunit beta (Q2JFA7; physiological direction right-to-left; by sequence model)
- Gemmatimonas aurantiaca (strain DSM 14586 / JCM 11422 / NBRC 100505 / T-27): sucC, Succinate--CoA ligase [ADP-forming] subunit beta (C1A8X8; physiological direction right-to-left; by sequence model)
- Geobacillus kaustophilus (strain HTA426): sucC, Succinate--CoA ligase [ADP-forming] subunit beta (Q5L0N7; physiological direction right-to-left; by sequence model)
- Geobacillus sp. (strain WCH70): sucC, Succinate--CoA ligase [ADP-forming] subunit beta (C5D8V2; physiological direction right-to-left; by sequence model)
- Geobacillus thermodenitrificans (strain NG80-2): sucC, Succinate--CoA ligase [ADP-forming] subunit beta (A4IM83; physiological direction right-to-left; by sequence model)
- Geobacter sulfurreducens (strain ATCC 51573 / DSM 12127 / PCA): sucC, Succinate--CoA ligase [ADP-forming] subunit beta (Q74EA5; physiological direction right-to-left; by sequence model)
- Gillisella ampelina (strain ATCC BAA-846 / DSM 112012 / S4) (Agrobacterium vitis): sucC, Succinate--CoA ligase [ADP-forming] subunit beta (B9JTS8; physiological direction right-to-left; by sequence model)
- Glaesserella parasuis serovar 5 (strain SH0165) (Haemophilus parasuis): sucC, Succinate--CoA ligase [ADP-forming] subunit beta (B8F4Q2; physiological direction right-to-left; by sequence model)
- Haemophilus influenzae (strain 86-028NP): sucC, Succinate--CoA ligase [ADP-forming] subunit beta (Q4QLA3; physiological direction right-to-left; by sequence model)
- Haemophilus influenzae (strain ATCC 51907 / DSM 11121 / KW20 / Rd): sucC, Succinate--CoA ligase [ADP-forming] subunit beta (P45101; physiological direction right-to-left; by sequence model); sucD, Succinate--CoA ligase [ADP-forming] subunit alpha (P45102; physiological direction right-to-left; by sequence model)
- Haemophilus influenzae (strain PittEE): sucC, Succinate--CoA ligase [ADP-forming] subunit beta (A5UCR4; physiological direction right-to-left; by sequence model)
- Haemophilus influenzae (strain PittGG): sucC, Succinate--CoA ligase [ADP-forming] subunit beta (A5UIW0; physiological direction right-to-left; by sequence model)
- Hahella chejuensis (strain KCTC 2396): sucC, Succinate--CoA ligase [ADP-forming] subunit beta (Q2SD35; physiological direction right-to-left; by sequence model)
- Halalkalibacterium halodurans (strain ATCC BAA-125 / DSM 18197 / FERM 7344 / JCM 9153 / C-125) (Bacillus halodurans): sucC, Succinate--CoA ligase [ADP-forming] subunit beta (Q9KA20; physiological direction right-to-left; by sequence model)
- Haloarcula marismortui (strain ATCC 43049 / DSM 3752 / JCM 8966 / VKM B-1809) (Halobacterium marismortui): sucC, Succinate--CoA ligase [ADP-forming] subunit beta (Q5V4Q4; physiological direction right-to-left; by sequence model)
- Halobacterium salinarum (strain ATCC 29341 / DSM 671 / R1): sucC, Succinate--CoA ligase [ADP-forming] subunit beta (B0R5U5; physiological direction right-to-left; by sequence model)
- Halobacterium salinarum (strain ATCC 700922 / JCM 11081 / NRC-1) (Halobacterium halobium): sucC, Succinate--CoA ligase [ADP-forming] subunit beta (Q9HPP1; physiological direction right-to-left; by sequence model)
- Halorhodospira halophila (strain DSM 244 / SL1) (Ectothiorhodospira halophila (strain DSM 244 / SL1)): sucC, Succinate--CoA ligase [ADP-forming] subunit beta (A1WZ92; physiological direction right-to-left; by sequence model)
- Halorubrum lacusprofundi (strain ATCC 49239 / DSM 5036 / JCM 8891 / ACAM 34): sucC, Succinate--CoA ligase [ADP-forming] subunit beta (B9LRR0; physiological direction right-to-left; by sequence model)
- Hamiltonella defensa subsp. Acyrthosiphon pisum (strain 5AT): sucC, Succinate--CoA ligase [ADP-forming] subunit beta (C4K7D7; physiological direction right-to-left; by sequence model)
- Herminiimonas arsenicoxydans: sucC, Succinate--CoA ligase [ADP-forming] subunit beta (A4G230; physiological direction right-to-left; by sequence model)
- Herpetosiphon aurantiacus (strain ATCC 23779 / DSM 785 / 114-95): sucC, Succinate--CoA ligase [ADP-forming] subunit beta (A9B0I2; physiological direction right-to-left; by sequence model)
- Histophilus somni (strain 129Pt) (Haemophilus somnus): sucC, Succinate--CoA ligase [ADP-forming] subunit beta (Q0I3A8; physiological direction right-to-left; by sequence model)
- Histophilus somni (strain 2336) (Haemophilus somnus): sucC, Succinate--CoA ligase [ADP-forming] subunit beta (B0UUF3; physiological direction right-to-left; by sequence model)
- Hydrogenobaculum sp. (strain Y04AAS1): sucC, Succinate--CoA ligase [ADP-forming] subunit beta (B4U901; physiological direction right-to-left; by sequence model)
- Hydrogenovibrio crunogenus (strain DSM 25203 / XCL-2) (Thiomicrospira crunogena): sucC, Succinate--CoA ligase [ADP-forming] subunit beta (Q31FV4; physiological direction right-to-left; by sequence model)
- Hyphomonas neptunium (strain ATCC 15444): sucC, Succinate--CoA ligase [ADP-forming] subunit beta (Q0C5F3; physiological direction right-to-left; by sequence model)
- Idiomarina loihiensis (strain ATCC BAA-735 / DSM 15497 / L2-TR): sucC, Succinate--CoA ligase [ADP-forming] subunit beta (Q5QU21; physiological direction right-to-left; by sequence model)
- Ignicoccus hospitalis (strain KIN4/I / DSM 18386 / JCM 14125): sucC, Succinate--CoA ligase [ADP-forming] subunit beta (A8A8L8; physiological direction right-to-left; by sequence model)
- Jannaschia sp. (strain CCS1): sucC, Succinate--CoA ligase [ADP-forming] subunit beta (Q28U74; physiological direction right-to-left; by sequence model)
- Janthinobacterium sp. (strain Marseille) (Minibacterium massiliensis): sucC, Succinate--CoA ligase [ADP-forming] subunit beta (A6SUY3; physiological direction right-to-left; by sequence model)
- Klebsiella pneumoniae subsp. pneumoniae (strain ATCC 700721 / MGH 78578): sucC, Succinate--CoA ligase [ADP-forming] subunit beta (A6T6F6; physiological direction right-to-left; by sequence model)
- Klebsiella variicola (strain 342) (Klebsiella pneumoniae): sucC, Succinate--CoA ligase [ADP-forming] subunit beta (B5XZD1; physiological direction right-to-left; by sequence model)
- Kocuria rhizophila (strain ATCC 9341 / DSM 348 / NBRC 103217 / DC2201): sucC, Succinate--CoA ligase [ADP-forming] subunit beta (B2GM49; physiological direction right-to-left; by sequence model)
- Koribacter versatilis (strain Ellin345): sucC, Succinate--CoA ligase [ADP-forming] subunit beta (Q1IJS5; physiological direction right-to-left; by sequence model)
- Laribacter hongkongensis (strain HLHK9): sucC, Succinate--CoA ligase [ADP-forming] subunit beta (C1DB55; physiological direction right-to-left; by sequence model)
- Legionella pneumophila (strain Corby): sucC, Succinate--CoA ligase [ADP-forming] subunit beta (A5IH21; physiological direction right-to-left; by sequence model)
- Legionella pneumophila (strain Lens): sucC, Succinate--CoA ligase [ADP-forming] subunit beta (Q5WZ04; physiological direction right-to-left; by sequence model)
- Legionella pneumophila (strain Paris): sucC, Succinate--CoA ligase [ADP-forming] subunit beta (Q5X7K6; physiological direction right-to-left; by sequence model)
- Leifsonia xyli subsp. xyli (strain CTCB07): sucC, Succinate--CoA ligase [ADP-forming] subunit beta (Q6AD57; physiological direction right-to-left; by sequence model)
- Leptospira biflexa serovar Patoc (strain Patoc 1 / Ames): sucC, Succinate--CoA ligase [ADP-forming] subunit beta (B0SAP0; physiological direction right-to-left; by sequence model)
- Leptospira borgpetersenii serovar Hardjo-bovis (strain JB197): sucC, Succinate--CoA ligase [ADP-forming] subunit beta (Q04QS3; physiological direction right-to-left; by sequence model)
- Leptospira borgpetersenii serovar Hardjo-bovis (strain L550): sucC, Succinate--CoA ligase [ADP-forming] subunit beta (Q053V6; physiological direction right-to-left; by sequence model)
- Leptospira interrogans serogroup Icterohaemorrhagiae serovar Lai (strain 56601): sucC, Succinate--CoA ligase [ADP-forming] subunit beta (Q8F746; physiological direction right-to-left; by sequence model)
- Leptospira interrogans serogroup Icterohaemorrhagiae serovar copenhageni (strain Fiocruz L1-130): sucC, Succinate--CoA ligase [ADP-forming] subunit beta (Q72PA2; physiological direction right-to-left; by sequence model)
- Macaca fascicularis (Crab-eating macaque) (Cynomolgus monkey): SUCLA2, Succinate--CoA ligase [ADP-forming] subunit beta, mitochondrial (Q4R517; by sequence model)
- Macrococcoides caseolyticum (strain JCSC5402) (Macrococcus caseolyticus): sucC, Succinate--CoA ligase [ADP-forming] subunit beta (B9EBC7; physiological direction right-to-left; by sequence model)
- Mannheimia succiniciproducens (strain KCTC 0769BP / MBEL55E): sucC, Succinate--CoA ligase [ADP-forming] subunit beta (Q65SV1; physiological direction right-to-left; by sequence model)
- Maricaulis maris (strain MCS10) (Caulobacter maris): sucC, Succinate--CoA ligase [ADP-forming] subunit beta (Q0AKU3; physiological direction right-to-left; by sequence model)
- Marinobacter nauticus (strain ATCC 700491 / DSM 11845 / VT8) (Marinobacter aquaeolei): sucC, Succinate--CoA ligase [ADP-forming] subunit beta (A1TZS9; physiological direction right-to-left; by sequence model)
- Marinomonas sp. (strain MWYL1): sucC, Succinate--CoA ligase [ADP-forming] subunit beta (A6VZ30; physiological direction right-to-left; by sequence model)
- Mesocricetus auratus (Golden hamster): Sucla2, Succinate--CoA ligase [ADP-forming] subunit beta, mitochondrial (P86226; by similarity)
- Mesorhizobium japonicum (strain LMG 29417 / CECT 9101 / MAFF 303099) (Mesorhizobium loti (strain MAFF 303099)): sucC, Succinate--CoA ligase [ADP-forming] subunit beta (Q98EC5; physiological direction right-to-left; by sequence model)
- Methanocaldococcus jannaschii (strain ATCC 43067 / DSM 2661 / JAL-1 / JCM 10045 / NBRC 100440) (Methanococcus jannaschii): sucC, Succinate--CoA ligase [ADP-forming] subunit beta (Q57663; physiological direction right-to-left; by sequence model); sucD, Succinate--CoA ligase [ADP-forming] subunit alpha (Q58643; physiological direction right-to-left; by sequence model)
- Methanothermobacter thermautotrophicus (strain ATCC 29096 / DSM 1053 / JCM 10044 / NBRC 100330 / Delta H) (Methanobacterium thermoautotrophicum): sucD, Succinate--CoA ligase [ADP-forming] subunit alpha (O26663; physiological direction right-to-left; by sequence model); sucC, Succinate--CoA ligase [ADP-forming] subunit beta (O27115; physiological direction right-to-left; by sequence model)
- Methylobacillus flagellatus (strain ATCC 51484 / DSM 6875 / VKM B-1610 / KT): sucC, Succinate--CoA ligase [ADP-forming] subunit beta (Q1H031; physiological direction right-to-left; by sequence model)
- Micrococcus luteus (strain ATCC 4698 / DSM 20030 / JCM 1464 / CCM 169 / CCUG 5858 / IAM 1056 / NBRC 3333 / NCIMB 9278 / NCTC 2665 / VKM Ac-2230) (Micrococcus lysodeikticus): sucC, Succinate--CoA ligase [ADP-forming] subunit beta (C5C916; physiological direction right-to-left; by sequence model)
- Mus musculus (Mouse): Suclg1, Succinate--CoA ligase [ADP/GDP-forming] subunit alpha, mitochondrial (Q9WUM5; by sequence model); Sucla2, Succinate--CoA ligase [ADP-forming] subunit beta, mitochondrial (Q9Z2I9; by sequence model)
- Mycobacterium avium (strain 104): sucC, Succinate--CoA ligase [ADP-forming] subunit beta (A0QBP0; physiological direction right-to-left; by sequence model)
- Mycobacterium bovis (strain ATCC BAA-935 / AF2122/97): sucD, Succinate--CoA ligase [ADP-forming] subunit alpha (Q7U0Z0; physiological direction right-to-left; by sequence model); sucC, Succinate--CoA ligase [ADP-forming] subunit beta (Q7U0Z1; physiological direction right-to-left; by sequence model)
- Mycobacterium bovis (strain BCG / Pasteur 1173P2): sucC, Succinate--CoA ligase [ADP-forming] subunit beta (A1KH85; physiological direction right-to-left; by sequence model)
- Mycobacterium bovis (strain BCG / Tokyo 172 / ATCC 35737 / TMC 1019): sucC, Succinate--CoA ligase [ADP-forming] subunit beta (C1ALT7; physiological direction right-to-left; by sequence model)
- Mycobacterium leprae (strain Br4923): sucC, Succinate--CoA ligase [ADP-forming] subunit beta (B8ZU00; physiological direction right-to-left; by sequence model)
- Mycobacterium leprae (strain TN): sucC, Succinate--CoA ligase [ADP-forming] subunit beta (Q9Z5H8; physiological direction right-to-left; by sequence model)
- Mycobacterium marinum (strain ATCC BAA-535 / M): sucC, Succinate--CoA ligase [ADP-forming] subunit beta (B2HED1; physiological direction right-to-left; by sequence model)
- Mycobacterium sp. (strain JLS): sucC, Succinate--CoA ligase [ADP-forming] subunit beta (A3Q5P5; physiological direction right-to-left; by sequence model)
- Mycobacterium sp. (strain KMS): sucC, Succinate--CoA ligase [ADP-forming] subunit beta (A1UL96; physiological direction right-to-left; by sequence model)
- Mycobacterium sp. (strain MCS): sucC, Succinate--CoA ligase [ADP-forming] subunit beta (Q1B3V2; physiological direction right-to-left; by sequence model)
- Mycobacterium tuberculosis (strain ATCC 25177 / H37Ra): sucC, Succinate--CoA ligase [ADP-forming] subunit beta (A5U0Z1; physiological direction right-to-left; by sequence model)
- Mycobacterium tuberculosis (strain ATCC 25618 / H37Rv): sucC, Succinate--CoA ligase [ADP-forming] subunit beta (P9WGC5; physiological direction right-to-left; by sequence model); sucD, Succinate--CoA ligase [ADP-forming] subunit alpha (P9WGC7; physiological direction right-to-left; by sequence model)
- Mycobacterium tuberculosis (strain CDC 1551 / Oshkosh): sucC, Succinate--CoA ligase [ADP-forming] subunit beta (P9WGC4; physiological direction right-to-left; by sequence model); sucD, Succinate--CoA ligase [ADP-forming] subunit alpha (P9WGC6; physiological direction right-to-left; by sequence model)
- Mycobacterium ulcerans (strain Agy99): sucC, Succinate--CoA ligase [ADP-forming] subunit beta (A0PWD1; physiological direction right-to-left; by sequence model)
- Mycobacteroides abscessus (strain ATCC 19977 / DSM 44196 / CCUG 20993 / CIP 104536 / JCM 13569 / NCTC 13031 / TMC 1543 / L948) (Mycobacterium abscessus): sucC, Succinate--CoA ligase [ADP-forming] subunit beta (B1MJJ0; physiological direction right-to-left; by sequence model)
- Mycolicibacterium gilvum (strain PYR-GCK) (Mycobacterium gilvum (strain PYR-GCK)): sucC, Succinate--CoA ligase [ADP-forming] subunit beta (A4T6V7; physiological direction right-to-left; by sequence model)
- Mycolicibacterium smegmatis (strain ATCC 700084 / mc(2)155) (Mycobacterium smegmatis): sucC, Succinate--CoA ligase [ADP-forming] subunit beta (A0R3M4; physiological direction right-to-left; by sequence model)
- Mycolicibacterium vanbaalenii (strain DSM 7251 / JCM 13017 / BCRC 16820 / KCTC 9966 / NRRL B-24157 / PYR-1) (Mycobacterium vanbaalenii): sucC, Succinate--CoA ligase [ADP-forming] subunit beta (A1TEP3; physiological direction right-to-left; by sequence model)
- Myxococcus xanthus (strain DK1622): sucC, Succinate--CoA ligase [ADP-forming] subunit beta (Q1D6I9; physiological direction right-to-left; by sequence model)
- Natronomonas pharaonis (strain ATCC 35678 / DSM 2160 / CIP 103997 / JCM 8858 / NBRC 14720 / NCIMB 2260 / Gabara) (Halobacterium pharaonis): sucC, Succinate--CoA ligase [ADP-forming] subunit beta (Q3INN3; physiological direction right-to-left; by sequence model)
- Nautilia profundicola (strain ATCC BAA-1463 / DSM 18972 / AmH): sucC, Succinate--CoA ligase [ADP-forming] subunit beta (B9L5I6; physiological direction right-to-left; by sequence model)
- Neisseria gonorrhoeae (strain ATCC 700825 / FA 1090): sucC, Succinate--CoA ligase [ADP-forming] subunit beta (Q5F878; physiological direction right-to-left; by sequence model)
- Neisseria gonorrhoeae (strain NCCP11945): sucC, Succinate--CoA ligase [ADP-forming] subunit beta (B4RL77; physiological direction right-to-left; by sequence model)
- Neisseria meningitidis serogroup A / serotype 4A (strain DSM 15465 / Z2491): sucC, Succinate--CoA ligase [ADP-forming] subunit beta (Q9JUT0; physiological direction right-to-left; by sequence model)
- Neisseria meningitidis serogroup B (strain ATCC BAA-335 / MC58): sucC, Succinate--CoA ligase [ADP-forming] subunit beta (Q9JZP4; physiological direction right-to-left; by sequence model)
- Neisseria meningitidis serogroup C (strain 053442): sucC, Succinate--CoA ligase [ADP-forming] subunit beta (A9M4F8; physiological direction right-to-left; by sequence model)
- Neisseria meningitidis serogroup C / serotype 2a (strain ATCC 700532 / DSM 15464 / FAM18): sucC, Succinate--CoA ligase [ADP-forming] subunit beta (A1KTM6; physiological direction right-to-left; by sequence model)
- Neocallimastix frontalis (Rumen fungus): SCSB, Succinate--CoA ligase [ADP-forming] subunit beta, hydrogenosomal (P53587; by sequence model)
- Neurospora crassa (strain ATCC 24698 / 74-OR23-1A / CBS 708.71 / DSM 1257 / FGSC 987): tca-9, Succinate--CoA ligase [ADP-forming] subunit beta, mitochondrial (Q9P567; by sequence model); tca-8, Succinate--CoA ligase [ADP-forming] subunit alpha, mitochondrial (Q9P727; by sequence model)
- Nitratiruptor sp. (strain SB155-2): sucC, Succinate--CoA ligase [ADP-forming] subunit beta (A6Q391; physiological direction right-to-left; by sequence model)
- Nitrobacter hamburgensis (strain DSM 10229 / NCIMB 13809 / X14): sucC, Succinate--CoA ligase [ADP-forming] subunit beta (Q1QQR3; physiological direction right-to-left; by sequence model)
- Nitrobacter winogradskyi (strain ATCC 25391 / DSM 10237 / CIP 104748 / NCIMB 11846 / Nb-255): sucC, Succinate--CoA ligase [ADP-forming] subunit beta (Q3SVK4; physiological direction right-to-left; by sequence model)
- Nocardia farcinica (strain IFM 10152): sucC, Succinate--CoA ligase [ADP-forming] subunit beta (Q5YPP8; physiological direction right-to-left; by sequence model)
- Nocardioides sp. (strain ATCC BAA-499 / JS614): sucC, Succinate--CoA ligase [ADP-forming] subunit beta (A1SMQ5; physiological direction right-to-left; by sequence model)
- Novosphingobium aromaticivorans (strain ATCC 700278 / DSM 12444 / CCUG 56034 / CIP 105152 / NBRC 16084 / F199): sucC, Succinate--CoA ligase [ADP-forming] subunit beta (Q2G3G8; physiological direction right-to-left; by sequence model)
- Opitutus terrae (strain DSM 11246 / JCM 15787 / PB90-1): sucC, Succinate--CoA ligase [ADP-forming] subunit beta (B1ZP17; physiological direction right-to-left; by sequence model)
- Orientia tsutsugamushi (strain Boryong) (Rickettsia tsutsugamushi): sucC, Succinate--CoA ligase [ADP-forming] subunit beta (A5CC52; physiological direction right-to-left; by sequence model)
- Orientia tsutsugamushi (strain Ikeda) (Rickettsia tsutsugamushi): sucC, Succinate--CoA ligase [ADP-forming] subunit beta (B3CTW0; physiological direction right-to-left; by sequence model)
- Oryza sativa subsp. japonica (Rice): Os02g0621700, Succinate--CoA ligase [ADP-forming] subunit beta, mitochondrial (Q6K9N6; by sequence model); Os07g0577700, Succinate--CoA ligase [ADP-forming] subunit alpha, mitochondrial (Q6ZL94; by sequence model)
- Paenarthrobacter aurescens (strain TC1): sucC, Succinate--CoA ligase [ADP-forming] subunit beta (A1R3M0; physiological direction right-to-left; by sequence model)
- Paraburkholderia phytofirmans (strain DSM 17436 / LMG 22146 / PsJN) (Burkholderia phytofirmans): sucC, Succinate--CoA ligase [ADP-forming] subunit beta (B2SYE8; physiological direction right-to-left; by sequence model)
- Paraburkholderia xenovorans (strain LB400): sucC, Succinate--CoA ligase [ADP-forming] subunit beta (Q13UH9; physiological direction right-to-left; by sequence model)
- Paracidovorax citrulli (strain AAC00-1) (Acidovorax citrulli): sucC, Succinate--CoA ligase [ADP-forming] subunit beta (A1TW81; physiological direction right-to-left; by sequence model)
- Paracoccus denitrificans (strain Pd 1222): sucC, Succinate--CoA ligase [ADP-forming] subunit beta (A1AZH7; physiological direction right-to-left; by sequence model)
- Parafrankia sp. (strain EAN1pec): sucC, Succinate--CoA ligase [ADP-forming] subunit beta (A8LAW3; physiological direction right-to-left; by sequence model)
- Paramagnetospirillum magneticum (strain ATCC 700264 / AMB-1) (Magnetospirillum magneticum): sucC, Succinate--CoA ligase [ADP-forming] subunit beta (Q2W063; physiological direction right-to-left; by sequence model)
- Parvibaculum lavamentivorans (strain DS-1 / DSM 13023 / NCIMB 13966): sucC, Succinate--CoA ligase [ADP-forming] subunit beta (A7HT39; physiological direction right-to-left; by sequence model)
- Pasteurella multocida (strain Pm70): sucC, Succinate--CoA ligase [ADP-forming] subunit beta (Q9CNZ0; physiological direction right-to-left; by sequence model)
- Pectobacterium atrosepticum (strain SCRI 1043 / ATCC BAA-672) (Erwinia carotovora subsp. atroseptica): sucC, Succinate--CoA ligase [ADP-forming] subunit beta (Q6D7G2; physiological direction right-to-left; by sequence model)
- Pectobacterium carotovorum subsp. carotovorum (strain PC1): sucC, Succinate--CoA ligase [ADP-forming] subunit beta (C6DCD6; physiological direction right-to-left; by sequence model)
- Pelagibacter ubique (strain HTCC1062): sucC, Succinate--CoA ligase [ADP-forming] subunit beta (Q4FP29; physiological direction right-to-left; by sequence model)
- Pelobacter propionicus (strain DSM 2379 / NBRC 103807 / OttBd1): sucC, Succinate--CoA ligase [ADP-forming] subunit beta (A1APQ8; physiological direction right-to-left; by sequence model)
- Pelodictyon phaeoclathratiforme (strain DSM 5477 / BU-1): sucC, Succinate--CoA ligase [ADP-forming] subunit beta (B4SEH6; physiological direction right-to-left; by sequence model)
- Persephonella marina (strain DSM 14350 / EX-H1): sucC, Succinate--CoA ligase [ADP-forming] subunit beta (C0QQH3; physiological direction right-to-left; by sequence model)
- Phenylobacterium zucineum (strain HLK1): sucC, Succinate--CoA ligase [ADP-forming] subunit beta (B4RCH3; physiological direction right-to-left; by sequence model)
- Photobacterium profundum (strain SS9): sucC, Succinate--CoA ligase [ADP-forming] subunit beta (Q6LTB5; physiological direction right-to-left; by sequence model)
- Photorhabdus laumondii subsp. laumondii (strain DSM 15139 / CIP 105565 / TT01) (Photorhabdus luminescens subsp. laumondii): sucC, Succinate--CoA ligase [ADP-forming] subunit beta (Q7N6V5; physiological direction right-to-left; by sequence model)
- Polaromonas naphthalenivorans (strain CJ2): sucC, Succinate--CoA ligase [ADP-forming] subunit beta (A1VUC0; physiological direction right-to-left; by sequence model)
- Polaromonas sp. (strain JS666 / ATCC BAA-500): sucC, Succinate--CoA ligase [ADP-forming] subunit beta (Q122H7; physiological direction right-to-left; by sequence model)
- Polynucleobacter asymbioticus (strain DSM 18221 / CIP 109841 / QLW-P1DMWA-1) (Polynucleobacter necessarius subsp. asymbioticus): sucC, Succinate--CoA ligase [ADP-forming] subunit beta (A4SZY0; physiological direction right-to-left; by sequence model)
- Polynucleobacter necessarius subsp. necessarius (strain STIR1): sucC, Succinate--CoA ligase [ADP-forming] subunit beta (B1XRZ4; physiological direction right-to-left; by sequence model)
- Prosthecochloris aestuarii (strain DSM 271 / SK 413): sucC, Succinate--CoA ligase [ADP-forming] subunit beta (B4S612; physiological direction right-to-left; by sequence model)
- Proteus mirabilis (strain HI4320): sucC, Succinate--CoA ligase [ADP-forming] subunit beta (B4ESR1; physiological direction right-to-left; by sequence model)
- Protochlamydia amoebophila (strain UWE25): sucC, Succinate--CoA ligase [ADP-forming] subunit beta (Q6MBM7; physiological direction right-to-left; by sequence model)
- Pseudarthrobacter chlorophenolicus (strain ATCC 700700 / DSM 12829 / CIP 107037 / JCM 12360 / KCTC 9906 / NCIMB 13794 / A6) (Arthrobacter chlorophenolicus): sucC, Succinate--CoA ligase [ADP-forming] subunit beta (B8HDC2; physiological direction right-to-left; by sequence model)
- Pseudoalteromonas atlantica (strain T6c / ATCC BAA-1087): sucC, Succinate--CoA ligase [ADP-forming] subunit beta (Q15UW6; physiological direction right-to-left; by sequence model)
- Pseudoalteromonas translucida (strain TAC 125): sucC, Succinate--CoA ligase [ADP-forming] subunit beta (Q3IGW5; physiological direction right-to-left; by sequence model)
- Pseudomonas aeruginosa (strain LESB58): sucC, Succinate--CoA ligase [ADP-forming] subunit beta (B7UVD3; physiological direction right-to-left; by sequence model)
- Pseudomonas aeruginosa (strain UCBPP-PA14): sucC, Succinate--CoA ligase [ADP-forming] subunit beta (Q02K73; physiological direction right-to-left; by sequence model)
- Pseudomonas entomophila (strain DSM 28517 / CCUG 61470 / CECT 7985 / L48): sucC, Succinate--CoA ligase [ADP-forming] subunit beta (Q1I7L3; physiological direction right-to-left; by sequence model)
- Pseudomonas fluorescens (strain ATCC BAA-477 / NRRL B-23932 / Pf-5): sucC, Succinate--CoA ligase [ADP-forming] subunit beta (Q4KFY6; physiological direction right-to-left; by sequence model)
- Pseudomonas fluorescens (strain Pf0-1): sucC, Succinate--CoA ligase [ADP-forming] subunit beta (Q3KFU6; physiological direction right-to-left; by sequence model)
